Pathway figure: Wnt/Beta-catenin and RAS-ERK pathway crosstalk
Paper: Interaction between Wnt/β-catenin and RAS-ERK pathways and an anti-cancer strategy via degradations of β-catenin and RAS by targeting the Wnt/β-catenin pathway. Woo-Jeong Jeong, et al. NPJ Precis Oncol. 2018;2:5. PMC5871897, F4
Candidate Homo sapiens genes, from OCR of the figure and alias matching: LRP6, LRP5, APC, GSK3B, EGF, GRB2, EGFR, CTNNB1

Caption: Cross-talk between the Wnt/β-catenin and RAS-ERK pathway. a In the absence of Wnt ligands, β-catenin is subjected to proteasomal degradation by association of the β-catenin destruction complex (yellow shaded) as described in Fig. . The active GSK3β in the destruction complex can also phosphorylate RAS. The β-TrCP E3 ligase is recruited to both of the phosphorylated β-catenin and RAS proteins and subsequently degrades them via the polyubiquitination-dependent proteasomal degradation. Low β-catenin and RAS protein levels in cytoplasm ensure the repression of the signaling activities and target gene expressions. b In the presence of Wnt ligands, the dissociation of the destruction complex stabilizes both β-catenin and RAS in the cytoplasm, leading to the activation of the signaling pathways and target gene expressions
